Causal activity model. Organism: Homo sapiens.

1. activity of GABARAPL1 [physical interaction: PMID 21893048]
   is causally upstream of or within glycophagy [physical interaction: PMID 21893048]
2. cargo adaptor activity, enabled by GABARAPL1 [physical interaction: PMID 21893048]

Gene products: GABARAPL1

Model: GABARAPL1 (HGNC:4068)